Enzyme: PRKX
Organism: Homo sapiens
Modification: phosphorylation
Protein name: cAMP-dependent protein kinase catalytic subunit PRKX

Substrates and sites (the sources may list a subunit or partner of the modifying enzyme):
AANAT: Thr76 [HPRD, phosphoELM]; Ser250 [HPRD, PhosphoSite, phosphoELM]
ABCA1: Ser1042 [HPRD, PhosphoSite, phosphoELM]; Ser2054 [HPRD, PhosphoSite, phosphoELM]
ABCB1: Ser667 [HPRD, PhosphoSite, phosphoELM]; Ser683 [HPRD, PhosphoSite, phosphoELM]
ACLY: Ser455 [HPRD, PhosphoSite, phosphoELM]
ADD1: Ser59 [PhosphoSite, phosphoELM]; Ser408 [HPRD, PhosphoSite, phosphoELM]; Ser436 [HPRD, PhosphoSite, phosphoELM]; Ser512 [PhosphoSite, phosphoELM]
ADD2: Thr55 [PhosphoSite, phosphoELM]
ADRB2: Ser262 [HPRD, PhosphoSite, phosphoELM]; Ser345 [HPRD, PhosphoSite, phosphoELM]; Ser346 [HPRD, PhosphoSite, phosphoELM]
AKAP13: Ser1565 [HPRD, PhosphoSite, phosphoELM]; Ser2737 [PhosphoSite, phosphoELM]
ALOX5: Ser272 [HPRD, PhosphoSite, phosphoELM]; Ser524 [PhosphoSite, phosphoELM]
ANXA1: Thr216 [HPRD, PhosphoSite, phosphoELM]
APC: Ser2054 [HPRD, PhosphoSite, phosphoELM]
AQP2: Ser256 [HPRD, PhosphoSite, phosphoELM]
ASIC1: Ser525 [HPRD, PhosphoSite, phosphoELM]
ATF2: Ser62 [PhosphoSite, phosphoELM]
AURKA: Thr288 [HPRD, PhosphoSite, phosphoELM]
BAD: Ser75 [HPRD, PhosphoSite, phosphoELM]
BRAF: Ser429 [HPRD, PhosphoSite, phosphoELM]
CACNB2: Thr219 [HPRD, phosphoELM]; Ser514 [HPRD, phosphoELM]; Ser533 [HPRD, phosphoELM]; Ser534 [HPRD, phosphoELM]
CAD: Ser1406 [HPRD, PhosphoSite, phosphoELM]
CAMKK1: Thr108 [HPRD, PhosphoSite, phosphoELM]
CAPN2: Ser369 [PhosphoSite, phosphoELM]; Thr370 [PhosphoSite, phosphoELM]
CCND1: Ser90 [HPRD, PhosphoSite, phosphoELM]; Ser197 [HPRD, PhosphoSite, phosphoELM]; Ser234 [HPRD, PhosphoSite, phosphoELM]
CDK16: Ser86 [HPRD, PhosphoSite, phosphoELM]; Ser184 [HPRD, PhosphoSite, phosphoELM]; Ser193 [HPRD, PhosphoSite, phosphoELM]; Ser227 [HPRD, PhosphoSite, phosphoELM]
CEBPB: Ser288 [HPRD, PhosphoSite, phosphoELM]
CETN1: Ser170 [HPRD, phosphoELM]
CETN2: Ser170 [PhosphoSite, phosphoELM]
CFTR: Ser660 [HPRD, PhosphoSite, phosphoELM]; Ser700 [HPRD, PhosphoSite, phosphoELM]; Ser737 [HPRD, PhosphoSite, phosphoELM]; Ser753 [PhosphoSite, phosphoELM]; Ser768 [HPRD, PhosphoSite, phosphoELM]; Ser795 [HPRD, PhosphoSite, phosphoELM]; Ser813 [HPRD, PhosphoSite, phosphoELM]
CGB3: Ser86 [HPRD, phosphoELM]; Ser116 [HPRD, phosphoELM]; Thr117 [HPRD, PhosphoSite, phosphoELM]
CIITA: Ser834 [HPRD, PhosphoSite, phosphoELM]; Ser1050 [HPRD, PhosphoSite, phosphoELM]
CSF2RB: Ser601 [PhosphoSite, phosphoELM]
CTPS1: Thr455 [PhosphoSite, phosphoELM]
CUL5: Ser730 [HPRD, PhosphoSite, phosphoELM]
CUX1: Ser1226 [PhosphoSite, phosphoELM]
DMTN: Ser403 [HPRD, PhosphoSite, phosphoELM]
DNM1L: Ser637 [PhosphoSite, phosphoELM]
DSP: Ser2849 [HPRD, PhosphoSite, phosphoELM]
EPB42: Ser278 [PhosphoSite, phosphoELM]
ESR1: Ser236 [PhosphoSite, phosphoELM]
ETV5: Ser367 [PhosphoSite, phosphoELM]
FGA: Ser460 [HPRD, phosphoELM]
FXYD1: Ser83 [HPRD, PhosphoSite, phosphoELM]
GABRB1: Ser434 [phosphoELM]
GFPT1: Ser205 [HPRD, PhosphoSite, phosphoELM]; Ser235 [PhosphoSite, phosphoELM]
GFPT2: Ser202 [PhosphoSite, phosphoELM]
GJB1: Ser233 [HPRD, PhosphoSite, phosphoELM]
GMFB: Thr27 [HPRD, PhosphoSite, phosphoELM]; Ser83 [HPRD, PhosphoSite, phosphoELM]
GNA13: Thr203 [HPRD, PhosphoSite, phosphoELM]
GP1BB: Ser191 [HPRD, PhosphoSite, phosphoELM]
GRIA1: Ser873 [HPRD, PhosphoSite, phosphoELM]
GRIA4: Ser862 [HPRD, PhosphoSite, phosphoELM]
GRIK2: Ser697 [PhosphoSite, phosphoELM]; Ser715 [HPRD, phosphoELM]
GRK1: Ser21 [HPRD, PhosphoSite, phosphoELM]
GRK2: Ser685 [HPRD, PhosphoSite, phosphoELM]
GRK7: Ser23 [PhosphoSite, phosphoELM]; Ser36 [PhosphoSite, phosphoELM]
GSK3A: Ser21 [HPRD, PhosphoSite, phosphoELM]
GSK3B: Ser9 [HPRD, PhosphoSite, phosphoELM]
H2BC5: Ser15 [phosphoELM]; Ser33 [PhosphoSite, phosphoELM]; Ser37 [PhosphoSite, phosphoELM]
HAND1: Ser98 [HPRD, PhosphoSite, phosphoELM]; Thr107 [HPRD, phosphoELM]; Ser109 [HPRD, phosphoELM]
HDAC8: Ser39 [HPRD, PhosphoSite, phosphoELM]
HMGN1: Ser21 [HPRD, PhosphoSite, phosphoELM]; Ser25 [HPRD, PhosphoSite, phosphoELM]
HNRNPA1: Ser199 [PhosphoSite, phosphoELM]
HNRNPD: Ser87 [HPRD, PhosphoSite, phosphoELM]
HRH1: Ser398 [PhosphoSite, phosphoELM]
ITGA4: Ser1021 [HPRD, PhosphoSite, phosphoELM]
KCNH2: Ser283 [HPRD, PhosphoSite, phosphoELM]; Ser1137 [HPRD, PhosphoSite, phosphoELM]
LASP1: Ser146 [HPRD, PhosphoSite, phosphoELM]
LCP1: Ser5 [HPRD, PhosphoSite, phosphoELM]; Ser7 [PhosphoSite, phosphoELM]
LIPE: Ser853 [HPRD, PhosphoSite, phosphoELM]; Ser855 [HPRD, PhosphoSite, phosphoELM]; Ser950 [HPRD, PhosphoSite, phosphoELM]; Ser951 [HPRD, PhosphoSite, phosphoELM]
LRP1: Ser4517 [PhosphoSite, phosphoELM]; Ser4520 [HPRD, PhosphoSite, phosphoELM]
MAPT: Ser549 [HPRD, PhosphoSite, phosphoELM]
MC4R: Thr312 [HPRD, PhosphoSite, phosphoELM]; Ser329 [HPRD, PhosphoSite, phosphoELM]; Ser330 [HPRD, PhosphoSite, phosphoELM]
MIP: Ser229 [HPRD, PhosphoSite, phosphoELM]; Ser231 [HPRD, PhosphoSite, phosphoELM]
MSN: Thr558 [HPRD, PhosphoSite, phosphoELM]
MYBPC3: Ser275 [PhosphoSite, phosphoELM]; Ser284 [PhosphoSite, phosphoELM]; Ser311 [PhosphoSite, phosphoELM]
MYLK: Ser13 [phosphoELM]
NCF1: Ser303 [PhosphoSite, phosphoELM]; Ser320 [PhosphoSite, phosphoELM]; Ser328 [PhosphoSite, phosphoELM]; Ser348 [PhosphoSite, phosphoELM]; Ser359 [PhosphoSite, phosphoELM]; Ser370 [PhosphoSite, phosphoELM]
NEDD4L: Ser342 [HPRD, PhosphoSite, phosphoELM]; Thr367 [PhosphoSite, phosphoELM]; Ser448 [HPRD, PhosphoSite, phosphoELM]
NF2: Ser518 [HPRD, PhosphoSite, phosphoELM]
NFATC1: Ser232 [HPRD, PhosphoSite, phosphoELM]; Ser256 [HPRD, PhosphoSite, phosphoELM]; Ser281 [HPRD, PhosphoSite, phosphoELM]
NFE2L1: Ser599 [PhosphoSite, phosphoELM]
NFKB1: Ser338 [HPRD, PhosphoSite, phosphoELM]
NGFR: Ser303 [HPRD, PhosphoSite, phosphoELM]
NOLC1: Ser623 [HPRD, PhosphoSite, phosphoELM]
NOS3: Ser633 [HPRD, PhosphoSite, phosphoELM]
NPR1: Ser529 [HPRD, PhosphoSite, phosphoELM]
PAH: Ser16 [PhosphoSite, phosphoELM]
PDE3B: Ser318 [HPRD, PhosphoSite, phosphoELM]
PDE4B: Ser133 [HPRD, PhosphoSite, phosphoELM]
PDE5A: Ser102 [HPRD, PhosphoSite, phosphoELM]
PFKL: Thr773 [PhosphoSite, phosphoELM]
PIN1: Ser16 [PhosphoSite, phosphoELM]
PKD1: Ser4166 [PhosphoSite, REACH, SIGNOR, Sparser, dbPTM; PMID 17980165]
PLCB3: Ser1105 [HPRD, PhosphoSite, phosphoELM]
PLCG1: Ser1249 [HPRD, PhosphoSite, phosphoELM]
PLN: Ser16 [HPRD, PhosphoSite, phosphoELM]
POU2F1: Ser408 [HPRD, PhosphoSite, phosphoELM]
PPP1R14A: Thr38 [HPRD, PhosphoSite, phosphoELM]
PPP1R14D: Thr58 [PhosphoSite, phosphoELM]
PPP1R3A: Ser48 [phosphoELM]; Ser65 [HPRD, PhosphoSite, phosphoELM]
PPP1R8: Ser178 [HPRD, PhosphoSite, phosphoELM]; Ser199 [HPRD, PhosphoSite, phosphoELM]
PRKAR2A: Ser99 [HPRD, PhosphoSite, phosphoELM]
PRKAR2B: Ser114 [HPRD, PhosphoSite, phosphoELM]
PSEN1: Ser310 [HPRD, PhosphoSite, phosphoELM]
PTBP1: Ser16 [HPRD, PhosphoSite, phosphoELM]
PTGER4: Ser222 [phosphoELM]; Ser259 [phosphoELM]
PTPN12: Ser39 [HPRD, PhosphoSite, phosphoELM]; Ser435 [HPRD, PhosphoSite, phosphoELM]
PTPN7: Ser149 [HPRD, PhosphoSite, phosphoELM]
RAF1: Ser43 [HPRD, PhosphoSite, phosphoELM]; Ser259 [HPRD, PhosphoSite, phosphoELM]; Ser621 [HPRD, PhosphoSite, phosphoELM]
RAP1A: Ser180 [HPRD, PhosphoSite, phosphoELM]
RAP1B: Ser179 [HPRD, PhosphoSite, phosphoELM]
RAP1GAP: Ser554 [HPRD, PhosphoSite, phosphoELM]; Ser563 [HPRD, PhosphoSite, phosphoELM]
RGS14: Ser260 [HPRD, PhosphoSite, phosphoELM]; Thr495 [HPRD, PhosphoSite, phosphoELM]
RHOA: Ser188 [HPRD, PhosphoSite, phosphoELM]
RYR2: Ser2031 [PhosphoSite, phosphoELM]; Ser2808 [HPRD, PhosphoSite, phosphoELM]
SGK1: Thr464 [PhosphoSite, phosphoELM]
SI: Ser7 [HPRD, phosphoELM]
SLC2A2: Ser491 [HPRD, phosphoELM]; Ser503 [HPRD, phosphoELM]; Ser505 [HPRD, phosphoELM]
SLC4A4: Ser1026 [HPRD, PhosphoSite, phosphoELM]
SMAD6: Ser435 [PhosphoSite, dbPTM; PMID 16491121]
SOX9: Ser64 [PhosphoSite, phosphoELM]; Ser181 [PhosphoSite, phosphoELM]
SRC: Ser17 [HPRD, PhosphoSite, phosphoELM]
STK24: Thr18 [HPRD, PhosphoSite, phosphoELM]
STMN1: Ser63 [HPRD, PhosphoSite, phosphoELM]
STOM: Ser10 [HPRD, PhosphoSite, phosphoELM]
SUN2: Ser12 [HPRD, PhosphoSite, phosphoELM]; Ser54 [HPRD, PhosphoSite, phosphoELM]; Ser116 [HPRD, PhosphoSite, phosphoELM]
TAL1: Ser172 [HPRD, PhosphoSite, phosphoELM]
TH: Ser71 [HPRD, PhosphoSite, phosphoELM]
THOP1: Ser643 [HPRD, PhosphoSite, phosphoELM]
TPH1: Ser58 [HPRD, phosphoELM]
VASP: Ser157 [HPRD, PhosphoSite, phosphoELM]; Ser239 [HPRD, PhosphoSite, phosphoELM]; Thr278 [HPRD, PhosphoSite, phosphoELM]
VDR: Ser232 [PhosphoSite, phosphoELM]
VTN: Ser397 [HPRD, PhosphoSite, phosphoELM]
YWHAZ: Ser58 [HPRD, PhosphoSite, phosphoELM]